A compound

Properties:
- Formula: C11H11ClN2O2
- Exact mass: 238.0509
- Mol weight: 238.67

Reactions:
- L-Tryptophan + FADH2 + Cl- + Oxygen + H+ <=> this compound + FAD + 2 H2O (R12032, EC 1.14.19.59)

Name of this compound: 6-Chloro-L-tryptophan
KEGG compound C21866

Cross-references:
- PDB-CCD: 6CW[PDBj]
